# SELPLG
Organism: Homo sapiens
Protein name: P-selectin glycoprotein ligand 1

Receptors in cell-cell communication lists:
1. SELP (P-selectin): listed by CellChatDB (via LIANA), CellChatDB v2, CellPhoneDB v5, CellTalkDB, Cellinker (via LIANA), ConnectomeDB2025, Guide to Pharmacology (via LIANA), HPMR (via LIANA), ICELLNET v2, LIANA consensus, LRdb, NicheNet v1, NicheNet v2, OmniPath ligrecextra, Ramilowski 2015, connectomeDB2020, iTALK; SELPLG signalling; cell-cell contact; Signaling by Selectin; ligand-receptor; Cell adhesion; plasma membrane ligand; literature supported; stimulation; PMID 19118202, 9829984, 12393589, 9128259, 9129046, 10713099, 17064811, 22996336, 26627825, 11081633, 23994464, 17145710
2. SELE (E-selectin): listed by CellChatDB (via LIANA), CellChatDB v2, CellPhoneDB v5, CellTalkDB, Cellinker (via LIANA), ConnectomeDB2025, ICELLNET v2, LRdb, NicheNet v1, NicheNet v2, OmniPath ligrecextra, Ramilowski 2015, connectomeDB2020, iTALK; SELPLG signalling; cell-cell contact; Signaling by Selectin; ligand-receptor; Cell adhesion; plasma membrane ligand; literature supported; stimulation; PMID 26124272, 11402070, 8621728, 9128259, 22996336, 9024699
3. SELL (L-selectin): listed by CellChatDB (via LIANA), CellChatDB v2, CellPhoneDB v5, CellTalkDB, Cellinker (via LIANA), ConnectomeDB2025, ICELLNET v2, LIANA consensus, LRdb, NicheNet v2, OmniPath ligrecextra, Ramilowski 2015, connectomeDB2020, iTALK; SELPLG signalling; cell-cell contact; Signaling by Selectin; ligand-receptor; Cell adhesion; plasma membrane ligand; literature supported; PMID 8892633, 8896607, 10725346, 18250165
4. ESAM (Endothelial cell-selective adhesion molecule): listed by CellTalkDB, LIANA consensus, LRdb, NicheNet v1, OmniPath ligrecextra, Ramilowski 2015, iTALK; putative; predicted; PMID 32196115
5. ITGAM (Integrin alpha-M): listed by CellTalkDB, LIANA consensus, LRdb, OmniPath ligrecextra, Ramilowski 2015, iTALK; putative; PMID 32196115
6. ITGB2 (Integrin beta-2): listed by CellTalkDB, LIANA consensus, LRdb, OmniPath ligrecextra, Ramilowski 2015, iTALK; putative; PMID 22996336
7. SIGLEC5 (Sialic acid-binding Ig-like lectin 5): listed by ConnectomeDB2025, ICELLNET v2, LIANA consensus, connectomeDB2020; plasma membrane ligand; PMID 27892504
8. SIGLEC1 (Sialoadhesin): listed by ConnectomeDB2025; inferred from the human pair; PMID 11238599